# paerucumarin biosynthesis protein PvcB (pvcB, PA2255)

Organism: Pseudomonas aeruginosa PAO1
Location: Cytoplasmic
General function: oxidation-reduction process
Specific function: oxidoreductase activity